glycine N-methyltransferase
EC 2.1.1.20
Class: Transferases > Transferring one-carbon groups > Methyltransferases
Systematic name: S-adenosyl-L-methionine:glycine N-methyltransferase
Also called: glycine methyltransferase; S-adenosyl-L-methionine:glycine methyltransferase; GNMT

Reaction:
- S-adenosyl-L-methionine + glycine = S-adenosyl-L-homocysteine + sarcosine

Reactions in KEGG:
- S-Adenosyl-L-methionine + Glycine <=> S-Adenosyl-L-homocysteine + Sarcosine (R00367)

Substrates:
- S-adenosyl-L-methionine; glycine

Products:
- S-adenosyl-L-homocysteine; sarcosine

Pathways:
- Glycine, serine and threonine metabolism (map00260)
- Cysteine and methionine metabolism (map00270)
- One carbon pool by folate (map00670)
- Metabolic pathways (map01100)

Comment:
- This enzyme is thought to play an important role in the regulation of methyl group metabolism in the liver and pancreas by regulating the ratio between S-adenosyl-L-methionine and S-adenosyl-L-homocysteine. It is inhibited by 5-methyltetrahydrofolate pentaglutamate [4]. Sarcosine, which has no physiological role, is converted back into glycine by the action of EC 1.5.8.3, sarcosine dehydrogenase.

Orthologs:
- glycine N-methyltransferase (GNMT, K00552): human CNPY3-GNMT, GNMT

History:
- EC 2.1.1.20 created 1972, modified 2005

References:
- BLUMENSTEIN J and WILLIAMS GR. Glycine methyltransferase. Can J Biochem Physiol 41:201-10 (1963) PMID:13971907
- Ogawa H et al. Structure, function and physiological role of glycine N-methyltransferase. Int J Biochem Cell Biol 30:13-26 (1998) PMID:9597750
- Yeo EJ et al. Inhibition of glycine N-methyltransferase by 5-methyltetrahydrofolate pentaglutamate. J Biol Chem 274:37559-64 (1999) PMID:10608809
- Martinov MV et al. A substrate switch: a new mode of regulation in the methionine metabolic pathway. J Theor Biol 204:521-32 (2000) PMID:10833353
- Takata Y et al. Catalytic mechanism of glycine N-methyltransferase. Biochemistry 42:8394-402 (2003) PMID:12859184
- Pakhomova S et al. Glycine N-methyltransferases: a comparison of the crystal structures and kinetic properties of recombinant human, mouse and rat enzymes. Proteins 57:331-7 (2004) PMID:15340920
